Receptor: HIDE1
Organism: Homo sapiens
Protein name: Protein HIDE1

Ligands in cell-cell communication lists:
1. EFNB2 (Ephrin-B2): listed by Cellinker (via LIANA)
2. EFNB3 (Ephrin-B3): listed by Cellinker (via LIANA)